malonyl-CoA:malonyl-CoA C-acyltransferase (decarboxylating, methylating, 2-methylbutanoate-forming)
KEGG reaction R11445

Equation:
2 Malonyl-CoA + Acyl-carrier protein + 2 NADPH + 2 H+ + S-Adenosyl-L-methionine <=> (S)-2-Methylbutanoyl-[acp] + 2 CoA + 2 CO2 + 2 NADP+ + S-Adenosyl-L-homocysteine + H2O

Compounds:
  H2O (C00001, H2O)
  NADPH (C00005, C21H30N7O17P3)
  NADP+ (C00006, C21H29N7O17P3)
  CoA (C00010, C21H36N7O16P3S)
  CO2 (C00011, CO2)
  S-Adenosyl-L-methionine (C00019, C15H22N6O5S)
  S-Adenosyl-L-homocysteine (C00021, C14H20N6O5S)
  H+ (C00080, H)
  Malonyl-CoA (C00083, C24H38N7O19P3S)
  Acyl-carrier protein (C00229, HSR)
  (S)-2-Methylbutanoyl-[acp] (C21129, C5H9OSR)

Substrate-product pairs:
  Acyl-carrier protein / (S)-2-Methylbutanoyl-[acp] (RC00039)

Pathways:
  Biosynthesis of various other secondary metabolites (map00997)
  Metabolic pathways (map01100)
  Biosynthesis of secondary metabolites (map01110)

Modules:
  Lovastatin biosynthesis, malonyl-CoA => lovastatin acid (M00893)

Enzymes:
  2-methylbutanoate polyketide synthase (EC 2.3.1.244)

Orthologs:
  2-methylbutanoate polyketide synthase (LOVF, K20984)

Comment:
  Acy-carrier protein is acp domain of the enzyme itself.

Cross-references:
  RHEA: 42855
